CD163
Organism: Homo sapiens
Protein name: Scavenger receptor cysteine-rich type 1 protein M130

Ligands in cell-cell communication lists:
- HP (Haptoglobin): listed by CellTalkDB, ConnectomeDB2025, LIANA consensus, NicheNet v2, connectomeDB2020; secreted ligand; PMID 25389409, 27294203
- TNFSF12 (Tumor necrosis factor ligand superfamily member 12): listed by ConnectomeDB2025, LIANA consensus, NicheNet v1, NicheNet v2, connectomeDB2020; plasma membrane; secreted ligand; predicted; PMID 19473660
- HMGB1 (High mobility group protein B1): listed by CellTalkDB, NicheNet v2; PMID 28464519
- ADAMTS13 (A disintegrin and metalloproteinase with thrombospondin motifs 13): listed by ConnectomeDB2025; PMID 29296945